Organism: Syntrophomonas wolfei subsp. wolfei (strain DSM 2245B / Goettingen)

Sub-pathway: chorismate from D-erythrose 4-phosphate and phosphoenolpyruvate
Step 4 of 7: Shikimate dehydrogenase (NADP(+)), gene aroE (Swol_0524), UniProt Q0AZJ6, EC 1.1.1.25
  shikimate + NADP(+) = 3-dehydroshikimate + NADPH + H(+) [RHEA:17737]
  Evidence for the pathway: by sequence model
Step 6 of 7: 3-phosphoshikimate 1-carboxyvinyltransferase, gene aroA (Swol_1347), UniProt Q0AX99, EC 2.5.1.19
  3-phosphoshikimate + phosphoenolpyruvate => 5-O-(1-carboxyvinyl)-3-phosphoshikimate + phosphate [RHEA:21256]
  Location: Cytoplasm
  Function: Catalyzes the transfer of the enolpyruvyl moiety of phosphoenolpyruvate (PEP) to the 5-hydroxyl of shikimate-3-phosphate (S3P) to produce enolpyruvyl shikimate-3-phosphate and inorganic phosphate.
  Evidence for the pathway: by sequence model
Step 7 of 7: Chorismate synthase, gene aroC (Swol_0527), UniProt Q0AZJ3, EC 4.2.3.5
  5-O-(1-carboxyvinyl)-3-phosphoshikimate = chorismate + phosphate [RHEA:21020]
  Cofactors: FMNH2
  Evidence for the pathway: by sequence model

Pathway: chorismate biosynthesis (metabolic intermediate biosynthesis) in Syntrophomonas wolfei subsp. wolfei (strain DSM 2245B / Goettingen).
